# protein-disulfide reductase
EC 1.8.1.8
Class: Oxidoreductases > Acting on a sulfur group of donors > With NAD+ or NADP+ as acceptor
Systematic name: protein-dithiol:NAD(P)+ oxidoreductase
Also called: protein disulphide reductase; insulin-glutathione transhydrogenase; disulfide reductase; NAD(P)H2:protein-disulfide oxidoreductase

[Reaction]
- protein-dithiol + NAD(P)+ = protein-disulfide + NAD(P)H + H+

[Reactions in KEGG]
- Protein dithiol + NAD+ <=> Protein disulfide + NADH + H+ (R03913)
- Protein dithiol + NADP+ <=> Protein disulfide + NADPH + H+ (R03914)

[Substrates]
- protein dithiol; NAD+; NADP+

[Products]
- protein disulfide; NADH; NADPH; H+

[Orthologs]
- nucleoredoxin (NXN, K17609): human NXNL2, NXN; Arabidopsis AT1G60420, AT4G31240
- thioredoxin 2 (trxC, K03672): E. coli trxC

[History]
- EC 1.8.1.8 created 1965 as EC 1.6.4.4, transferred 2002 to EC 1.8.1.8

[References]
- HATCH MD and TURNER JF. A protein disulphide reductase from pea seeds. Biochem J 76:556-62 (1960) PMID:13712218
